nebramycin 5' synthase
KEGG ortholog K20579
Symbol: tobZ
EC: 6.1.2.2

Reactions catalysed:
* Tobramycin + Carbamoyl phosphate + ATP + H2O <=> Nebramycin 5' + AMP + Diphosphate + Orthophosphate (R10767)
* Kanamycin A + Carbamoyl phosphate + ATP + H2O <=> 6''-O-Carbamoylkanamycin A + AMP + Diphosphate + Orthophosphate (R10768)
* Kanamycin B + Carbamoyl phosphate + ATP + H2O <=> Nebramycin factor 4 + AMP + Diphosphate + Orthophosphate (R11279)

Pathways:
* Neomycin, kanamycin and gentamicin biosynthesis (map00524)
* Biosynthesis of secondary metabolites (map01110)

Functional classification:
* Enzymes > 6. Ligases > 6.1  Forming carbon-oxygen bonds > 6.1.2  acid-alcohol ligases (ester synthases) > 6.1.2.2  nebramycin 5' synthase

Cross-references:
* COG: COG2192

References:
* Parthier C et al. The O-carbamoyltransferase TobZ catalyzes an ancient enzymatic reaction. Angew Chem Int Ed Engl 51:4046-52 (2012) doi:10.1002/anie.201108896
